POLR2A: pathway-derived functional interactions
Reactome functional interaction network. Organism: Homo sapiens.

- POLR2A acts on [catalysis, same complex, shared input] ACIN1, AQR, BCAS2, BUD13, BUD31, C9ORF78, CACTIN, CASC3, CCAR1, CCDC12, CDC40, CDC5L, CHERP, CRNKL1, CTNNBL1, CWC15, CWC22, CWC25, CWC27, DDX41, DDX42, DDX46, DHX16, DHX35, DHX38, DHX8, DNAJC8, EIF4A3, ELL2, ELL3, FAM32A, FAM50A, GPATCH1, GPKOW, GTF2A1, GTF2A2, GTF2E1, GTF2E2, HSPA8, ICE1, ICE2, INTS1, INTS10, INTS11, INTS12, INTS13, INTS14, INTS2, INTS3, INTS4, INTS5, INTS6, INTS7, INTS8, INTS9, ISY1, LENG1, MAGOH, MAGOHB, MFAP1, NABP1, NABP2, NKAP, NSRP1, PHF5A, PLRG1, PNN, PPIE, PPIG, PPIL1, PPIL2, PPIL3, PPIL4, PPP1R8, PPWD1, PRCC, PRKRIP1, PRPF18, PRPF19, PRPF38A, PUF60, RBM17, RBM22, RBM5, RBM8A, RBMX2, RNF113A, RNPS1, RPS27A, SAP18, SDE2, SF3A1, SF3A2, SF3A3, SF3B1, SF3B2, SF3B3, SF3B4, SF3B5, SF3B6, SLU7, SMNDC1, SNIP1, SNRPA1, SNRPB2, SNRPN, SNW1, STEEP1, SYF2, TAF10, TAF11, TAF12, TAF13, TAF15, TAF1L, TAF2, TAF3, TAF4, TAF4B, TAF5, TAF6, TAF7, TAF9, TAF9B, TCERG1, U2SURP, UBA52, UBB, UBC, UBL5, UPF3B, WBP4, WDR70, XAB2, YJU2, ZC3H8, ZMAT2, ZNF830.
- POLR2A acts on [catalysis, shared input] CWF19L2, GCFC2, TFIP11.
- POLR2A acts on and is acted on by [activation, catalysis, same complex, shared input] ELL.
- POLR2A acts on and is acted on by [catalysis, expression control, same complex, shared input] GTF2B, TAF1, TBP.
- POLR2A acts on and is acted on by [catalysis, same complex, same reaction, shared input] POLR2B, POLR2C, POLR2D, POLR2E, POLR2F, POLR2G, POLR2H, POLR2I, POLR2J, POLR2K, POLR2L.
- POLR2A acts on and is acted on by [catalysis, same complex, shared input] CCNH, CDK7, DHX15, ERCC2, ERCC3, GTF2F1, GTF2F2, GTF2H1, GTF2H2, GTF2H3, GTF2H4, GTF2H5, MNAT1, PQBP1, SNRPB, SNRPD1, SNRPD2, SNRPD3, SNRPE, SNRPF, SNRPG, WBP11.
- POLR2A acts on and is inhibited (-) by [activation, inhibition, same complex, same reaction, shared input] EGR2.
- POLR2A acts on and is inhibited (-) by [activation, inhibition] HOXB3.
- POLR2A is acted on by [activation, same complex, shared input] SUPT4H1, SUPT5H.
- POLR2A is acted on by [activation, same complex] PCF11.
- POLR2A is acted on by [activation] HOXA1, MYBL1, SSU72.
- POLR2A is acted on by [catalysis, same complex, same reaction, shared input] ASH2L, DPY30, KDM6A, KMT2C, KMT2D, NCOA6, PAGR1, PAXIP1, RBBP5, WDR5.
- POLR2A is acted on by [catalysis, same complex, shared input] CCNK, CCNT1, CCNT2, CDK9, CTDP1.
- POLR2A is acted on by [catalysis] LIG1, LIG3, METTL14, METTL3, WTAP, XRCC1.
- POLR2A is acted on by [expression control, same complex, shared input] POU2F2.
- POLR2A is acted on by [expression control] ZNF263.
- POLR2A is functionally linked, without direction, to [activation, inhibition, same complex, shared input] ESRP1, ESRP2, HNRNPA1, HNRNPF, HNRNPH1, HNRNPM, PTBP1, RBFOX2, TIA1, TIAL1.
- POLR2A is functionally linked, without direction, to [same complex, same reaction, shared input] EP300, H3C1, H3C15, HOXB1, MEIS1, NCOA3, PBX1, PKNOX1, RARA, RARG, RXRA.
- POLR2A is functionally linked, without direction, to [same complex, shared input] AFF4, AGO1, AGO2, ALYREF, CDC73, CDK12, CREBBP, CTCF, CTR9, CUL4A, CUL4B, DDB1, DDX23, DDX39B, DDX5, DHX9, EAF1, EAF2, EFTUD2, ELOA, ELOA2, ELOB, ELOC, ERCC1, ERCC4, ERCC5, ERCC6, ERCC8, ESR1, FUS, HNRNPA2B1, HNRNPA3, HNRNPC, HNRNPD, HNRNPH2, HNRNPK, HNRNPL, HNRNPR, HNRNPU, HTATSF1, IK, IWS1, LEO1, LSM2, LSM3, LSM4, LSM5, LSM6, LSM7, LSM8, LUC7L3, MAFB, MLLT1, MLLT3, MTREX, NCBP1, NCBP2, NELFA, NELFB, NELFCD, NELFE, PAF1, PAX6, PCBP1, PCBP2, PCNA, PDCD7, PHAX, POLD1, POLD2, POLD3, POLD4, POLK, POU2F1, PPIH, PRP4K, PRPF3, PRPF31, PRPF4, PRPF40A, PRPF6, PRPF8, RARB, RBM10, RBM25, RBM39, RBM42, RBM7, RBMX, RBX1, RFC1, RFC2, RFC3, RFC4, RFC5, RNGTT, RNMT, RNPC3, RPA1, RPA2, RPA3, RPAP2, RPRD1A, RPRD1B, RPRD2, RTF1, SART1, SF1, SKIC8, SMU1, SNAPC1, SNAPC2, SNAPC3, SNAPC4, SNAPC5, SNRNP200, SNRNP25, SNRNP27, SNRNP35, SNRNP40, SNRNP48, SNRNP70, SNRPA, SNRPC, SNU13, SP1, SRRM1, SRRM2, SRRT, SRSF1, SRSF10, SRSF11, SRSF12, SRSF2, SRSF3, SRSF4, SRSF5, SRSF6, SRSF7, SRSF8, SRSF9, SSRP1, SUGP1, SUPT16H, SUPT6H, TAF8, TCEA1, TRA2B, TXNL4A, U2AF1.
- POLR2A is functionally linked, without direction, to [same complex, shared input] U2AF1L4, U2AF2, USP39, USP7, UVSSA, XPA, YBX1, YY1, ZCRB1, ZMAT5, ZNF143, ZRSR2.
- POLR2A is functionally linked, without direction, to [same complex] CD2BP2, CLP1, CPSF1, CPSF2, CPSF3, CPSF4, CPSF6, CPSF7, CSTF1, CSTF2, CSTF2T, CSTF3, ELAVL1, ELAVL2, FIP1L1, HNRNPA0, HNRNPUL1, JUN, NUDT21, PABPN1, PAPOLA, SYMPK, WDR33.
- POLR2A is functionally linked, without direction, to [same reaction] CNOT6, CNOT9, PIAS2, ZNF335.
- POLR2A is functionally linked, without direction, to [shared input] AJUBA, COPS2, COPS3, COPS4, COPS5, COPS6, COPS7A, COPS7B, COPS8, EED, EZH2, GPS1, HDAC3, NCOR1, PCGF2, RBBP4, RBBP7, SUZ12.
- POLR2A is inhibited by (-) [inhibition, same complex, same reaction, shared input] H3-3A, H4C1.
- POLR2A is inhibited by (-) [inhibition] ACD, ATRX, DAXX, POT1, TERF1, TERF2, TERF2IP, TINF2.